A compound

## Properties
- Formula: C4H6N2O3R2

## Reactions
- ATP + this compound <=> ADP + O-Phosphotropomyosin (R02980, EC 2.7.11.28)

This compound is Tropomyosin.
KEGG compound C00839
Also called: Tropomyosin serine; Unphosphorylated tropomyosin

## Cross-references
- PubChem: 4096
